A compound

[Properties]
* Formula: C40H77O10P
* Exact mass: 748.5254
* Mol weight: 749.0071

[Classification]
* Lipids > GP  Glycerophospholipids > GP04 Glycerophosphoglycerols > GP0401 Diacylglycerophosphoglycerols

The compound described above: 1-Hexadecanoyl-2-(9Z-octadecenoyl)-sn-glycero-3-phospho-sn-glycerol
KEGG compound C13883

[Cross-references]
* PubChem: 854128
* ChEBI: 182018 34080 73234
* LIPIDMAPS: LMGP04010002 LMGP04010987
* 3DMET: B05667
* NIKKAJI: J778.938F
